EC 2.4.1.244: N-acetyl-beta-glucosaminyl-glycoprotein 4-beta-N-acetylgalactosaminyltransferase

Other names: beta1,4-N-acetylgalactosaminyltransferase; beta4GalNAc-T3; beta4GalNAc-T4
Class: Transferases (EC 2.-.-.-) > Glycosyltransferases (EC 2.4.-.-) > Hexosyltransferases (EC 2.4.1.-)
Reaction catalysed:
- an N-acetyl-beta-D-glucosaminyl derivative + UDP-N-acetyl-alpha-D-galactosamine = an N-acetyl-beta-D-galactosaminyl-(1->4)-N-acetyl-beta-D-glucosaminyl derivative + UDP + H(+)
Rhea reactions: an N-acetyl-beta-D-glucosaminyl derivative + UDP-N-acetyl-alpha-D-galactosamine = an N-acetyl-beta-D-galactosaminyl-(1->4)-N-acetyl-beta-D-glucosaminyl derivative + UDP + H(+) (RHEA:20493)
Comments:
- The enzyme from human can transfer N-acetyl-D-galactosamine (GalNAc) to N-glycan and O-glycan substrates that have N-acetyl-D-glucosamine (GlcNAc) but not D-glucuronic acid (GlcUA) at their non-reducing end.
- The N-acetyl-beta-D-glucosaminyl group is normally on a core oligosaccharide although benzyl glycosides have been used in enzyme-characterization experiments.
- Some glycohormones, e.g. lutropin and thyrotropin contain the N-glycan structure containing the N-acetyl-beta-D-galactosaminyl-(1->4)-N-acetyl-beta-D-glucosaminyl group.
Cofactors recorded on its proteins: Mg(2+) (2), Mn(2+) (2)
Pathways recorded on its proteins:
- Protein modification; protein glycosylation (4)
- Glycolipid biosynthesis (2)

Swiss-Prot proteins (8 in 5 organisms):
- Caenorhabditis briggsae: bre-4 (A8Y1P7)
- Caenorhabditis elegans: bre-4 (Q9GUM2)
- Drosophila melanogaster (Fruit fly): beta4GalNAcTA (Q7KN92), beta4GalNAcTB (Q9VAQ8)
- Homo sapiens (Human): B4GALNT3 (Q6L9W6), B4GALNT4 (Q76KP1)
- Mus musculus (Mouse): B4galnt3 (Q6L8S8), B4galnt4 (Q766D5)
